MNXR96488: Carbamoyl phosphate transport via diffusion, mitochondria

Reaction: carbamoyl phosphate [side 1] = carbamoyl phosphate [side 2]
Mass and charge balanced. Transport between compartments.

The same reaction in each source database:
- BiGG CBPt_m (Carbamoyl phosphate transport via diffusion, mitochondria): Carbamoyl phosphate [mitochondrion] = Carbamoyl phosphate [cytosol]
- BiGG CBPtn (Carbamoyl phosphate nuclear transport via diffusion): Carbamoyl phosphate [nucleus] = Carbamoyl phosphate [cytosol]
- ModelSEED rxn09823 (carbamoyl phosphate nuclear transport via diffusion; CBPtn; R_Intracellular_Carbamoyl_phosphate_transport; carbamoyl phosphate transport via diffusion): Carbamoylphosphate [inside] = Carbamoylphosphate [outside]
- ModelSEED rxn31557 (R_Intracellular_Carbamoyl_phosphate_transport_between_cytosol_and_plastid; R_Intracellular_Carbamoyl_phosphate_transport; R_cpTrasport_C00169; carbamoyl phosphate transport via diffusion): Carbamoylphosphate [inside] = Carbamoylphosphate [outside]
- ModelSEED rxn34148 (JM_Cre_689; R_Intracellular_Carbamoyl_phosphate_transport; carbamoyl phosphate transport via diffusion): Carbamoylphosphate [inside] = Carbamoylphosphate [outside]
